Relations of Homo sapiens EIF2S3 in PhosphoSitePlus, through Pathway Commons

EIF2S3 has its phosphorylation controlled by PRKCA [PMID 21854064].